MNXR145569: MDH4

Reaction: (S)-malate + menaquinone-6 = oxaloacetate + menaquinol-6
Mass and charge balanced.
Compounds:
- (S)-malate (MNXM1107192; chebi:15589), C4H4O5, charge -2, SMILES O=C([O-])C[C@H](O)C(=O)[O-]
- menaquinone-6 (MNXM727389; metacycM:CPD-9724), C41H56O2, charge 0, SMILES CC(C)=CCC/C(C)=C/CC/C(C)=C/CC/C(C)=C/CC/C(C)=C/CC/C(C)=C/CC1=C(C)C(=O)C2=C(C=CC=C2)C1=O
- oxaloacetate (MNXM46; chebi:16452), C4H2O5, charge -2, SMILES O=C([O-])CC(=O)C(=O)[O-]
- menaquinol-6 (MNXM7517; chebi:84536), C41H58O2, charge 0, SMILES CC(C)=CCC/C(C)=C/CC/C(C)=C/CC/C(C)=C/CC/C(C)=C/CC/C(C)=C/CC1=C(C)C(O)=C2C=CC=CC2=C1O
EC numbers: 1.1.99.16 (Transferred entry: 1.1.5.4)

The same reaction in each source database:
- ModelSEED rxn10985 (MDH4; Malatedehydrogenase-menaquinone6asacceptor): L-Malate + Menaquinone6 = Oxaloacetate + Menaquinol6
